A KEGG ortholog group

[Diseases]
* Hypogonadotropic hypogonadism (H00255)

[Functional classification]
* KEGG Orthology (KO) > Brite Hierarchies > Protein families: genetic information processing > Transcription factors
* Transcription factors > Eukaryotic type > Zinc finger > Cys2His2 others

This ortholog is Fez family zinc finger protein.
KEGG ortholog K24502
Symbol: FEZF

[Genes in model organisms]
* Homo sapiens (human): FEZF1, FEZF2
* Mus musculus (house mouse): Fezf2, Fezf1
* Drosophila melanogaster (fruit fly): erm
* Caenorhabditis elegans (nematode): fezf-1
* Rattus norvegicus (rat): Fezf2, Fezf1
* Danio rerio (zebrafish): fezf1, fezf2

[References]
* Hirata T et al. Zinc-finger gene Fez in the olfactory sensory neurons regulates development of the olfactory bulb non-cell-autonomously. Development 133:1433-43 (2006) doi:10.1242/dev.02329
* Shu XS et al. FEZF2, a novel 3p14 tumor suppressor gene, represses oncogene EZH2 and MDM2 expression and is frequently methylated in nasopharyngeal carcinoma. Carcinogenesis 34:1984-93 (2013) doi:10.1093/carcin/bgt165
